Organism: Homo sapiens

Regulation collected from pathway and interaction resources:
TRRAP (Transformation/transcription domain-associated protein) acts on [this gene product] [HINT, HPRD, IntAct, PhosphoPoint, SPIKE; PMID 15115762, 35271311, 17145710]
Signalling regulators without a cited paper, each acts on [this gene product]: CREBBP [iPTMnet]
AR (Androgen receptor) regulates transcription of [this gene product] [HTRIdb; PMID 20610535]
CTCF (Transcriptional repressor CTCF) induces transcription of [this gene product] [ExTRI, PAZAR, TRRUST, DoRothEA confidence A; PMID 21689595]
FOXA1 (Hepatocyte nuclear factor 3-alpha) regulates transcription of [this gene product] [PAZAR, ReMap, DoRothEA confidence B; PMID 21572391]
FOXP3 (Forkhead box protein P3) regulates transcription of [this gene product] [HTRIdb; PMID 20554955]
Binding partners, no direction known: CEP72 [InnateDB, Lit-BM-17; PMID 21078624]; KAT2A [HPRD, SPIKE; PMID 15115762, 17145710]; LTBP4 [InnateDB, Lit-BM-17; PMID 21078624]; MEGF8 [InnateDB, Lit-BM-17; PMID 21078624]; NOC2L [InnateDB, Lit-BM-17; PMID 21078624]; NUP62 [InnateDB, Lit-BM-17; PMID 21078624]; PICK1 [HPRD, SPIKE; PMID 16713569]; PSMC1 [HPRD, Lit-BM-17, SPIKE; PMID 11734547, 16713569]; RAD23A [HPRD, SPIKE; PMID 16713569]; SORBS1 [IntAct, Lit-BM-17; PMID 23892081]; TAF10 [HPRD, IntAct, SPIKE; PMID 15115762, 17145710]; TP53BP2 [HPRD, SPIKE; PMID 16713569]

Intercellular roles and location: intracellular

Target: ATXN7
Identifier: O15265
Protein name: Ataxin-7